RU 26988
Rattus norvegicus, Comparative Toxicogenomics Database, MeSH C038341

Effects on cell and tissue processes:
- Mifepristone inhibits the reaction [RU 26988 promotes the reaction [Norepinephrine results in increased regulation of blood pressure]], in Blood Vessels (PMID 3692572)
- Mifepristone inhibits the reaction [RU 26988 results in increased regulation of blood pressure], in Blood Vessels (PMID 3692572)
- RU 26988 promotes the reaction [Norepinephrine results in increased regulation of blood pressure], in Blood Vessels (PMID 3692572)
- RU 26988 results in increased regulation of blood pressure, in Blood Vessels (PMID 3692572)
